Atl1 (MGI:MGI:1921241)
GO-CAM causal activity model. Organism: Mus musculus.

Other statements:
- Atl1 (located in cytoplasm) [direct assay: PMID 22984613]